Pathway figure: Molecular mechanisms driving renal fibrosis are wide-ranging and complex, among which signaling pathways are very important
Paper: Adiponectin in renal fibrosis. Huan Jing, et al. Aging (Albany NY). 2020 Mar 15;12(5):4660-4672. PMC7093169, F2
Candidate Homo sapiens genes, from OCR of the figure and alias matching: ADIPOR2, APPL1, NOX4

Caption: The molecular mechanisms driving renal fibrosis are wide-ranging and complex, among which signaling pathways are very important. The common signaling pathways activated in adiponectin-mediated renal fibrosis are the AMPK and peroxisome proliferators-activated receptors (PPARs) pathway.
